dan-shen root extract
Homo sapiens, Comparative Toxicogenomics Database, MeSH C028972

Dan-shen root extract results in decreased activity of protein:
- CYP2C19 (PMID 25686904)

Interactions in context:
- dan-shen root extract inhibits the reaction [IGF2 protein modified form results in increased expression of and affects the localization of NFATC4 protein] (PMID 32415908)
- dan-shen root extract inhibits the reaction [IGF2 protein modified form results in increased expression of NPPA protein] (PMID 32415908)
- dan-shen root extract inhibits the reaction [IGF2 protein modified form results in increased expression of NPPB protein] (PMID 32415908)
- dan-shen root extract inhibits the reaction [IGF2 protein modified form results in increased expression of PPP3CA protein] (PMID 32415908)
- Fulvestrant inhibits the reaction [dan-shen root extract inhibits the reaction [IGF2 protein modified form results in increased expression of and affects the localization of NFATC4 protein]] (PMID 32415908)
- Fulvestrant inhibits the reaction [dan-shen root extract inhibits the reaction [IGF2 protein modified form results in increased expression of NPPA protein]] (PMID 32415908)
- Fulvestrant inhibits the reaction [dan-shen root extract inhibits the reaction [IGF2 protein modified form results in increased expression of NPPB protein]] (PMID 32415908)
- Fulvestrant inhibits the reaction [dan-shen root extract inhibits the reaction [IGF2 protein modified form results in increased expression of PPP3CA protein]] (PMID 32415908)

Effects on cell and tissue processes:
- dan-shen root extract inhibits the reaction [IGF2 protein modified form affects regulation of cell size], in Myocytes, Cardiac, Cell Line (PMID 32415908)
- Fulvestrant inhibits the reaction [dan-shen root extract inhibits the reaction [IGF2 protein modified form affects regulation of cell size]], in Myocytes, Cardiac, Cell Line (PMID 32415908)
